Relations of Homo sapiens RDX in PhosphoSitePlus, through Pathway Commons

RDX has its phosphorylation controlled by GRK2 [PMID 11146558, 14504278, 15676024, 17447891, 19255442, 19395553 and 14 more]; LRRK2 [PMID 11146558, 14504278, 15676024, 17447891, 19255442, 19395553 and 14 more]; MAP3K8 [PMID 11146558, 14504278, 15676024, 17447891, 19255442, 19395553 and 14 more]; MAP4K4 [PMID 11146558, 14504278, 15676024, 17447891, 19255442, 19395553 and 14 more]; PRKCQ [PMID 11146558, 14504278, 15676024, 17447891, 19255442, 19395553 and 14 more]; ROCK1 [PMID 11146558, 14504278, 15676024, 17447891, 19255442, 19395553 and 14 more]; SLK [PMID 11146558, 14504278, 15676024, 17447891, 19255442, 19395553 and 14 more]; STK10 [PMID 11146558, 14504278, 15676024, 17447891, 19255442, 19395553 and 14 more].
RDX has its state changed by ROCK1 [PMID 1643657, 8858161, 9265657, 9456324, 11146558, 14504278 and 19 more].